RNU6-2 (Homo sapiens): relations recorded in Comparative Toxicogenomics Database

RNU6-2 is affected by benzo[a]pyrene [PMID 32234424].